Reaction catalysed:
- Exonucleolytic cleavage of poly(A) to 5'-AMP
Cofactors recorded on its proteins: Mg(2+) (59), a divalent metal cation (46), Mn(2+) (8), Co(2+) (7), Zn(2+) (1)

Swiss-Prot proteins (108 in 42 organisms):
- Arabidopsis thaliana (Mouse-ear cress): CAF1-1 (Q9SHJ0), CAF1-2 (Q9S9P2), CAF1-3 (Q9SFX6), CAF1-4 (Q9C6M9), CAF1-5 (O64773), CAF1-6 (Q9SAI2), CAF1-7 (Q9SKZ2), CAF1-8 (Q9LXM4), CAF1-9 (Q9LXM2), CAF1-10 (Q9LEU4), CAF1-11 (Q9FMS6), CCR4-1 (Q8W0Z9), CCR4-2 (Q9M2F8), CCR4-3 (Q9LS39), CCR4-4 (A8MS41), CCR4-5 (Q0WKY2), CCR4-6 (Q8VYU4), At3g25430 (Q8W4C3), PARN (Q9LG26)
- Aspergillus clavatus (strain ATCC 1007 / CBS 513.65 / DSM 816 / NCTC 3887 / NRRL 1 / QM 1276 / 107): ccr4 (A1CIJ6), pan2 (A1CEK7)
- Aspergillus fischeri (strain ATCC 1020 / DSM 3700 / CBS 544.65 / FGSC A1164 / JCM 1740 / NRRL 181 / WB 181) (Neosartorya fischeri): ccr4 (A1CW67), pan2 (A1DFN6)
- Aspergillus fumigatus (strain ATCC MYA-4609 / CBS 101355 / FGSC A1100 / Af293) (Neosartorya fumigata): ccr4 (Q4WQG5), pan2n2 (Q4WHP6)
- Aspergillus nidulans (strain FGSC A4 / ATCC 38163 / CBS 112.46 / NRRL 194 / M139) (Emericella nidulans): ccr4 (Q5B778), pan2 (Q5BBL5)
- Aspergillus niger (strain ATCC MYA-4892 / CBS 513.88 / FGSC A1513): ccr4 (A2Q9L0), pan2 (A2QW83)
- Aspergillus oryzae (strain ATCC 42149 / RIB 40) (Yellow koji mold): ccr4 (Q2UUI3), pan2 (Q2ULU6)
- Aspergillus terreus (strain NIH 2624 / FGSC A1156): ccr4 (Q0CT27), pan2 (Q0CJU7)
- Bos taurus (Bovine): CNOT7 (Q3ZC01), PARN (P69341), PDE12 (Q08DF7)
- Caenorhabditis elegans: ccf-1 (Q17345)
- Candida albicans (strain SC5314 / ATCC MYA-2876) (Yeast): CCR4 (Q5A761), PAN2 (Q5APK0)
- Candida glabrata (strain ATCC 2001 / BCRC 20586 / JCM 3761 / NBRC 0622 / NRRL Y-65 / CBS 138) (Yeast) (Nakaseomyces glabratus): CCR4 (Q6FRT2), PAN2 (Q6FS70)
- Chaetomium globosum (strain ATCC 6205 / CBS 148.51 / DSM 1962 / NBRC 6347 / NRRL 1970) (Soil fungus): PAN2 (Q2GSV2)
- Coccidioides immitis (strain RS) (Valley fever fungus): CCR4 (Q1EA11), PAN2 (Q1E873)
- Cryptococcus deneoformans (strain B-3501A) (Cryptococcus neoformans var. neoformans serotype D): CCR4 (P0CP23), PAN2 (P0CQ09)
- Cryptococcus deneoformans (strain JEC21 / ATCC MYA-565) (Cryptococcus neoformans var. neoformans serotype D): CCR4 (P0CP22), PAN2 (P0CQ08)
- Danio rerio (Zebrafish) (Brachydanio rerio): cnot6l (A2BHJ4), cnot7 (Q08BM8), parn (Q7ZU92)
- Debaryomyces hansenii (strain ATCC 36239 / CBS 767 / BCRC 21394 / JCM 1990 / NBRC 0083 / IGC 2968) (Yeast) (Torulaspora hansenii): CCR4 (Q6BMM5), PAN2 (Q6BZ78)
- Drosophila melanogaster (Fruit fly): PAN2 (A1Z7K9)
- Encephalitozoon cuniculi (strain GB-M1) (Microsporidian parasite): CCR4 (Q8SU52)
- Enterocytozoon bieneusi (strain H348) (Microsporidian parasite): CCR4 (B7XK66)
- Eremothecium gossypii (strain ATCC 10895 / CBS 109.51 / FGSC 9923 / NRRL Y-1056) (Yeast) (Ashbya gossypii): CCR4 (Q75BI3), PAN2 (Q754X1)
- Gallus gallus (Chicken): CNOT7 (Q5ZJV9), PAN2 (Q5F450)
- Homo sapiens (Human): CNOT6L (Q96LI5), CNOT6 (Q9ULM6), CNOT7 (Q9UIV1), CNOT8 (Q9UFF9), PAN2 (Q504Q3), PARN (O95453), PDE12 (Q6L8Q7), PNLDC1 (Q8NA58)
- Kluyveromyces lactis (strain ATCC 8585 / CBS 2359 / DSM 70799 / NBRC 1267 / NRRL Y-1140 / WM37) (Yeast) (Candida sphaerica): CCR4 (Q6CJU4), PAN2 (Q6CMN5)
- Lodderomyces elongisporus (strain ATCC 11503 / CBS 2605 / JCM 1781 / NBRC 1676 / NRRL YB-4239) (Yeast) (Saccharomyces elongisporus): PAN2 (A5E1W0)
- Meyerozyma guilliermondii (strain ATCC 6260 / CBS 566 / DSM 6381 / JCM 1539 / NBRC 10279 / NRRL Y-324) (Yeast) (Candida guilliermondii): PAN2 (A5DAD0)
- Mus musculus (Mouse): Cnot6l (Q8VEG6), Cnot6 (Q8K3P5), Cnot7 (Q60809), Cnot8 (Q9D8X5), Pan2 (Q8BGF7), Parn (Q8VDG3), Pde12 (Q3TIU4), Pnldc1 (B2RXZ1)
- Mycosarcoma maydis (Corn smut fungus) (Ustilago maydis): CCR4 (Q4P9T3)
- Neurospora crassa (strain ATCC 24698 / 74-OR23-1A / CBS 708.71 / DSM 1257 / FGSC 987): ccr4 (Q9C2R2), par-1 (P0C581)
- Parastagonospora nodorum (strain SN15 / ATCC MYA-4574 / FGSC 10173) (Glume blotch fungus) (Phaeosphaeria nodorum): CCR4 (Q0U7W4), PAN2 (Q0UPL5)
- Pongo abelii (Sumatran orangutan) (Pongo pygmaeus abelii): PARN (Q5RC51), PNLDC1 (Q5R6R6)
- Pyricularia oryzae (strain 70-15 / ATCC MYA-4617 / FGSC 8958) (Rice blast fungus) (Magnaporthe oryzae): PAN2 (A4RF51)
- Rattus norvegicus (Rat): Cnot6 (Q6AXU9), Pan2 (Q6IE70), Pde12 (Q6AXQ5)
- Saccharomyces cerevisiae (strain ATCC 204508 / S288c) (Baker's yeast): CCR4 (P31384), PAN2 (P53010), POP2 (P39008)
- Scheffersomyces stipitis (strain ATCC 58785 / CBS 6054 / NBRC 10063 / NRRL Y-11545) (Yeast) (Pichia stipitis): PAN2 (A3LRV8)
- Schizosaccharomyces pombe (strain 972 / ATCC 24843) (Fission yeast): caf1 (O74856), ccr4 (O74874), pan2 (Q09798)
- Thermochaetoides thermophila (strain DSM 1495 / CBS 144.50 / DAOM 24625 / IMI 039719) (Chaetomium thermophilum): PAN2 (G0SAK8)
- Vairimorpha ceranae (strain BRL01) (Microsporidian parasite) (Nosema ceranae): CCR4 (C4V7I7)
- Xenopus laevis (African clawed frog): cnot6l-a (Q6IR85), cnot6l-b (Q5XH73), cnot6 (Q5BJ41), cnot7 (Q3KQ85), parn (Q90ZA1)
- Xenopus tropicalis (Western clawed frog) (Silurana tropicalis): cnot7 (A4II96)
- Yarrowia lipolytica (strain CLIB 122 / E 150) (Yeast) (Candida lipolytica): CCR4 (Q6CEJ6), PAN2 (Q6C462)

This is EC 3.1.13.4, poly(A)-specific ribonuclease.
Class: Hydrolases (EC 3.-.-.-) > Acting on ester bonds (EC 3.1.-.-) > Exoribonucleases producing 5'-phosphomonoesters (EC 3.1.13.-)
Comments:
- Cleaves poly(A) in either the single- or double-stranded form.
